# ICD-11 International Classification of Diseases (part 21 of 21)
KEGG BRITE hierarchy br08411

26 Supplementary Chapter Traditional Medicine Conditions:
        SF9G Bladder dampness-heat pattern (TM1)
        SF9H Bladder water accumulation pattern (TM1)
        SF9J Bladder deficiency cold pattern (TM1)
        SF9Y Other specified kidney system patterns (TM1)
        SF9Z Kidney system patterns (TM1), unspecified
      SG1Y Other specified organ system patterns (TM1)
      SG1Z Organ system patterns (TM1), unspecified
    Meridian and collateral patterns (TM1)
      Main Meridian Patterns (TM1)
        SG20 Lung meridian pattern (TM1)
        SG21 Large intestine meridian pattern (TM1)
        SG22 Stomach meridian pattern (TM1)
        SG23 Spleen meridian pattern (TM1)
        SG24 Heart meridian pattern (TM1)
        SG25 Small intestine meridian pattern (TM1)
        SG26 Bladder meridian pattern (TM1)
        SG27 Kidney meridian pattern (TM1)
        SG28 Pericardium meridian pattern (TM1)
        SG29 Triple energizer meridian pattern (TM1)
        SG2A Gallbladder meridian pattern (TM1)
        SG2B Liver meridian pattern (TM1)
        SG2Y Other specified main Meridian Patterns (TM1)
        SG2Z Main Meridian Patterns (TM1), unspecified
      Extra Meridian Patterns (TM1)
        SG30 Governor vessel pattern (TM1)
        SG31 Conception vessel pattern (TM1)
        SG32 Yin heel vessel pattern (TM1)
        SG33 Yang heel vessel pattern (TM1)
        SG34 Yin link vessel pattern (TM1)
        SG35 Yang link vessel pattern (TM1)
        SG36 Thoroughfare vessel pattern (TM1)
        SG37 Belt vessel pattern (TM1)
        SG3Y Other specified extra Meridian Patterns (TM1)
        SG3Z Extra Meridian Patterns (TM1), unspecified
      SG5Y Other specified meridian and collateral patterns (TM1)
      SG5Z Meridian and collateral patterns (TM1), unspecified
    Six stage patterns (TM1)
      SG60 Early yang stage pattern (TM1)
      SG61 Middle yang stage pattern (TM1)
      SG62 Late yang stage pattern (TM1)
      SG63 Early yin stage pattern (TM1)
      SG64 Middle yin stage pattern (TM1)
      SG65 Late yin stage pattern (TM1)
      SG6Y Other specified six stage patterns (TM1)
      SG6Z Six stage patterns (TM1), unspecified
    Triple energizer stage patterns (TM1)
      SG70 Upper energizer stage patterns (TM1)
      SG71 Middle energizer stage patterns (TM1)
      SG72 Lower energizer stage patterns (TM1)
      SG7Y Other specified triple energizer stage patterns (TM1)
      SG7Z Triple energizer stage patterns (TM1), unspecified
    Four phase patterns (TM1)
      Defense phase patterns (TM1)
        SG80 Dampness obstructing the defense yang pattern (TM1)
        SG81 Heat attacking the lung defense pattern (TM1)
        SG8Y Other specified defense phase patterns (TM1)
        SG8Z Defense phase patterns (TM1), unspecified
      Qi phase patterns (TM1)
        SG90 Heat entering the qi phase pattern (TM1)
        SG91 Qi phase dampness and heat pattern (TM1)
        SG92 Dampness obstructing the qi phase pattern (TM1)
        SG9Y Other specified qi phase patterns (TM1)
        SG9Z Qi phase patterns (TM1), unspecified
      Nutrient phase patterns (TM1)
        SH00 Nutrient qi and defense qi disharmony pattern (TM1)
        SH01 Heat in the nutrient phase pattern(TM1)
        SH02 Heat entering the nutrient and blood phase pattern (TM1)
        SH0Y Other specified nutrient phase patterns (TM1)
        SH0Z Nutrient phase patterns (TM1), unspecified
      Blood phase patterns (TM1)
        SH10 Blood phase pattern (TM1)
        SH11 Heat entering the blood phase pattern(TM1)
        SH1Y Other specified blood phase patterns (TM1)
        SH1Z Blood phase patterns (TM1), unspecified
      SH3Y Other specified four phase patterns (TM1)
      SH3Z Four phase patterns (TM1), unspecified
    Four constitution medicine patterns (TM1)
      Large yang type patterns (TM1)
        SH40 Large yang type exterior origin lower back pattern (TM1)
        SH41 Large yang type interior origin small intestine pattern (TM1)
        SH42 Large yang type exterior interior combined pattern (TM1)
        SH4Y Other specified large yang type patterns (TM1)
        SH4Z Large yang type patterns (TM1), unspecified
      Small yang type patterns (TM1)
        SH50 Small yang type lesser yang wind damage pattern (TM1)
        SH51 Small yang type yin depletion pattern (TM1)
        SH52 Small yang type chest heat congested pattern (TM1)
        SH53 Small yang type yin deficit pattern (TM1)
        SH54 Small yang type exterior interior combined pattern (TM1)
        SH5Y Other specified small yang type patterns (TM1)
        SH5Z Small yang type patterns (TM1), unspecified
      Large yin type patterns (TM1)
        SH60 Large yin type supraspinal exterior pattern (TM1)
        SH61 Large yin type esophagus cold pattern (TM1)
        SH62 Large yin type liver heat pattern (TM1)
        SH63 Large yin type dryness heat pattern (TM1)
        SH64 Large yin type exterior Interior combined pattern (TM1)
        SH6Y Other specified large yin type patterns (TM1)
        SH6Z Large yin type patterns (TM1), unspecified
      Small yin type patterns(TM1)
        SH70 Small yin type congestive hyperpsychotic pattern (TM1)
        SH71 Small yin type yang depletion pattern (TM1)
        SH72 Small yin type greater yin pattern (TM1)
        SH73 Small yin type lesser yin pattern (TM1)
        SH74 Small yin type exterior interior combined pattern (TM1)
        SH7Y Other specified small yin type patterns(TM1)
        SH7Z Small yin type patterns(TM1), unspecified
      SH9Y Other specified four constitution medicine patterns (TM1)
      SH9Z Four constitution medicine patterns (TM1), unspecified
    SJ1Y Other specified traditional medicine patterns (TM1)
    SJ1Z Traditional medicine patterns (TM1), unspecified
Module II
  Traditional medicine disorders (TM2)
    Head, brain, nerve and movement disorders (TM2)
      Headache disorders (TM2)
        SK00 Cephalalgia disorder (TM2)
        SK01 Migraine disorder (TM2)
        SK0Y Other specified headache disorders (TM2)
        SK0Z Headache disorders (TM2), unspecified
      Nervous system disorders (TM2)
        SK10 Vertigo and giddiness disorder (TM2)
        SK1Y Other specified nervous system disorders (TM2)
        SK1Z Nervous system disorders (TM2), unspecified
      Paralysis disorders (TM2)
        SK20 Facial palsy disorder (TM2)
        SK21 Paraplegia disorder (TM2)
        SK22 Hemiplegia disorder (TM2)
        SK2Y Other specified paralysis disorders (TM2)
        SK2Z Paralysis disorders (TM2), unspecified
      Paroxysmal disorders (TM2)
        SK30 Seizure disorder (TM2)
        SK31 Epilepsy disorder (TM2)
        SK3Y Other specified paroxysmal disorders (TM2)
        SK3Z Paroxysmal disorders (TM2), unspecified
      SK50 Scalp affliction disorder (TM2)
      SK51 Cervicobrachial pain disorder (TM2)
      SK52 Tremor disorder (TM2)
      SK53 Stammering disorder (TM2)
      SK54 Numbness disorder (TM2)
      SK55 Weakness of thighs due to vata disorder (TM2)
      SK5Y Other specified head, brain, nerve and movement disorders (TM2)
      SK5Z Head, brain, nerve and movement disorders (TM2), unspecified
    Eye, ear, nose, throat and neck disorders (TM2)
      Eye disorders (TM2)
        SK60 Ocular hyperemia disorder (TM2)
        SK61 Prolapse iris disorder (TM2)
        SK62 Blepharitis disorder (TM2)
        SK63 Day blindness disorder (TM2)
        SK64 Night blindness disorder (TM2)
        SK65 Cataract disorder (TM2)
        SK66 Conjunctivitis disorder (TM2)
        SK67 Corneal disorder (TM2)
        SK68 Tear sac swelling disorder (TM2)
        SK69 Eyelid cyst disorder (TM2)
        SK6A Dry eye disorder (TM2)
        SK6B Ectropion disorder (TM2)
        SK6C Pterygium disorder (TM2)
        SK6D Lacrimation disorder (TM2)
        SK6E Trichiasis disorder (TM2)
        SK6F Eyelid tumour disorder (TM2)
        SK6G Hard swelling of eyelid disorder (TM2)
        SK6H Eyelid wart disorder (TM2)
        SK6J Excessive blinking disorder (TM2)
        SK6K Eyelid haematoma disorder (TM2)
        SK6L Ptosis disorder (TM2)
        SK6M Sticky eyelids disorder (TM2)
        SK6N Chalazion disorder (TM2)
        SK6P Stye disorder (TM2)
        SK6Q Ptilosis disorder (TM2)
        SK6R Non-inflammatory swelling of eye disorder (TM2)
        SK6S Periorbital polyp disorder (TM2)
        SK6T Phlyctenular nodule disorder (TM2)
        SK6U Trachoma disorder (TM2)
        SK6V Corneal opacity disorder (TM2)
        SK6W Panopthalmitis disorder (TM2)
        SK6X Phthisis bulbi disorder (TM2)
        SK7Y Other specified eye disorders (TM2)
        SK7Z Eye disorders (TM2), unspecified
      Ear disorders (TM2)
        SK80 Ear abscess disorder (TM2)
        SK81 Deafness disorder (TM2)
        SK82 Otorrhoea disorder (TM2)
        SK83 Pruritus of ear disorder (TM2)
        SK84 Dysacousia disorder (TM2)
        SK85 Impacted cerumen disorder (TM2)
        SK86 Tinnitus disorder (TM2)
        SK87 Otalgia disorder (TM2)
        SK88 Otitis disorder (TM2)
        SK89 Pustules of pinna disorder (TM2)
        SK8Y Other specified ear disorders (TM2)
        SK8Z Ear disorders (TM2), unspecified
      Nose disorders (TM2)
        SK90 Epistaxis disorder (TM2)
        SK91 Anosmia disorder (TM2)
        SK92 Dry nose disorder (TM2)
        SK93 Atrophic rhinitis disorder (TM2)
        SK94 Nasal polyp disorder (TM2)
        SK95 Rhinitis disorder (TM2)
        SK96 Coryza and catarrh disorder (TM2)
        SK97 Nasal obstruction disorder (TM2)
        SK98 Ozaena disorder (TM2)
        SK99 Sinusitis disorder (TM2)
        SK9A Adenoiditis disorder (TM2)
        SK9Y Other specified nose disorders (TM2)
        SK9Z Nose disorders (TM2), unspecified
      Neck and throat disorders (TM2)
        SL00 Throat tumour disorder (TM2)
        SL01 Retropharyngeal abscess disorder (TM2)
        SL02 Hoarseness of voice disorder (TM2)
        SL03 Indistinctabnormal voice disorder (TM2)
        SL04 Severe throat inflammation disorder (TM2)
        SL05 Pharyngitis disorder (TM2)
        SL06 Tonsillitis disorder (TM2)
        SL07 Speech disorder (TM2)
        SL08 Lymphadenopathy in throat region disorder (TM2)
        SL09 Laryngitis disorder (TM2)
        SL0Y Other specified neck and throat disorders (TM2)
        SL0Z Neck and throat disorders (TM2), unspecified
      SL20 Excessive sneezing disorder (TM2)
      SL21 Hypernasal speech disorder (TM2)
      SL2Y Other specified eye, ear, nose, throat and neck disorders (TM2)
      SL2Z Eye, ear, nose, throat and neck disorders (TM2), unspecified
    Respiratory system disorders (TM2)
      SL40 Bronchial asthma disorder (TM2)
      SL41 Cough disorder (TM2)
      SL42 Dyspnoea disorder (TM2)
      SL4Y Other specified respiratory system disorders (TM2)
      SL4Z Respiratory system disorders (TM2), unspecified
    Heart, blood and circulatory disorders (TM2)
      Heart disorders (TM2)
        SL60 Slow heart disorder (TM2)
        SL61 Heart pain disorder (TM2)
        SL62 Palpitation disorder (TM2)
        SL6Y Other specified heart disorders (TM2)
        SL6Z Heart disorders (TM2), unspecified
      Circulatory disorders (TM2)
        SL70 Varicose veins disorder (TM2)
        SL71 Varicose ulcer disorder (TM2)
        SL72 Thickened arteries disorder (TM2)
        SL7Y Other specified circulatory disorders (TM2)
        SL7Z Circulatory disorders (TM2), unspecified
      Blood related disorders (TM2)
        SL80 Anaemia disorder (TM2)
        SL81 Bleeding disorder disorder (TM2)
        SL8Y Other specified blood related disorders (TM2)
        SL8Z Blood related disorders (TM2), unspecified
      SM00 Lymphadenopathy disorder (TM2)
      SM01 Elephantiasis disorder (TM2)
      SM0Y Other specified heart, blood and circulatory disorders (TM2)
      SM0Z Heart, blood and circulatory disorders (TM2), unspecified
    Gastro-intestinal disorders (TM2)
      Oral cavity disorders (TM2)
        SM10 Stomatitis disorder (TM2)
        SM11 Dental abscess disorder (TM2)
        SM12 Bruxism disorder (TM2)
        SM13 Pyorrhoea disorder (TM2)
        SM14 Gingivitis disorder (TM2)
        SM15 Halitosis disorder (TM2)
        SM16 Sialorrhoea disorder (TM2)
        SM17 Palatitis disorder (TM2)
        SM18 Uvulitis disorder (TM2)
        SM19 Ludwig’s angina disorder (TM2)
        SM1A Odontalgia disorder (TM2)
        SM1B Bleeding gum disorder (TM2)
        SM1C Ranula disorder (TM2)
        SM1D Parotitis disorder (TM2)
        SM1E Dental caries disorder (TM2)
        SM1F Dental plaque disorder (TM2)
        SM1G Discolouration of teeth disorder (TM2)
        SM1H Odontoseisis disorder (TM2)
        SM1J Sensitive teeth disorder (TM2)
        SM1K Lip chapping and bleeding disorder (TM2)
        SM1L Itchy swollen lip diorder (TM2)
        SM1M Dry chapped lip disorder (TM2)
        SM1N Xerostomia disorder (TM2)
        SM1P Ageusia disorder (TM2)
        SM1Y Other specified oral cavity disorders (TM2)
        SM1Z Oral cavity disorders (TM2), unspecified
      Abdominal cavity disorders (TM2)
        SM30 Haematemesis disorder (TM2)
        SM31 Abdominal distension disorder (TM2)
        SM32 Ascites disorder (TM2)
        SM33 Abdominal pain disorder (TM2)
        SM34 Constipation disorder (TM2)
        SM35 Volvulus disorder (TM2)
        SM36 Malabsorption disorder (TM2)
        SM37 Diarrhoea disorder (TM2)
        SM38 Dysentery disorder (TM2)
        SM39 Dyspepsia disorder (TM2)
        SM3A Hyperacidity disorder (TM2)
        SM3B Indigestion disorder (TM2)
        SM3C Food stasis indigestion disorder (TM2)
        SM3D Duodenal ulcer disorder (TM2)
        SM3E Gastric ulcer disorder (TM2)
        SM3F Gastritis disorder (TM2)
        SM3G Hernia disorder (TM2)
        SM3H Nausea disorder (TM2)
        SM3J Retching disorder (TM2)
        SM3K Abdominal lumps disorder (TM2)
        SM3L Vomiting disorder (TM2)
        SM3Y Other specified abdominal cavity disorders (TM2)
        SM3Z Abdominal cavity disorders (TM2), unspecified
      Liver and Spleen disorders (TM2)
        SM40 Liver abscess disorder (TM2)
        SM41 Jaundice disorder (TM2)
        SM42 Hepatomegaly disorder (TM2)
        SM43 Hepatitis disorder (TM2)
        SM44 Splenomegaly disorder (TM2)
        SM4Y Other specified liver and Spleen disorders (TM2)
        SM4Z Liver and Spleen disorders (TM2), unspecified
      Anorectal disorders (TM2)
        SM50 Proctalgia disorder (TM2)
        SM51 Anal fissure disorder (TM2)
        SM52 Fistula in ano disorder (TM2)
        SM53 Haemorrhoids disorder (TM2)
        SM54 Proctitis disorder (TM2)
        SM55 Rectal prolapse disorder (TM2)
        SM56 Anal abscess disorder (TM2)
        SM5Y Other specified anorectal disorders (TM2)
        SM5Z Anorectal disorders (TM2), unspecified
      SM70 Flank pain disorder (TM2)
      SM71 Anorexia disorder (TM2)
      SM72 Bowel inflammation disorder (TM2)
      SM73 Infantile tenesmus disorder (TM2)
      SM74 Hiccough disorder (TM2)
      SM75 Dynamic intestinal obstruction disorder (TM2)
      SM76 Severe vomiting and diarrhoea disorder (TM2)
      SM7Y Other specified gastro-intestinal disorders (TM2)
      SM7Z Gastro-intestinal disorders (TM2), unspecified
    Urinary and reproductive system disorders (TM2)
      Urinary system disorders (TM2)
        SM80 Renal abscess disorder (TM2)
        SM81 Retention of urine disorder (TM2)
        SM82 Insufficiency of the urinary bladder disorder (TM2)
        SM83 Renal colic disorder (TM2)
        SM84 Nephritis disorder (TM2)
        SM85 Cystitis disorder (TM2)
        SM86 Wound of the urinary bladder disorder (TM2)
        SM87 Dysuria disorder (TM2)
        SM88 Dribbling of urine disorder (TM2)
        SM89 Thick urine disorder (TM2)
        SM8A Haematuria disorder (TM2)
        SM8B Urinary incontinence disorder (TM2)
        SM8C Urinary stone disorder (TM2)
        SM8D Polyuria disorder (TM2)
        SM8E Oliguria disorder (TM2)
        SM8Y Other specified urinary system disorders (TM2)
        SM8Z Urinary system disorders (TM2), unspecified
      Female Reproductive System disorders (TM2)
        SM90 Amenorrhoea disorder (TM2)
        SM91 Endocervicitis disorder (TM2)
        SM92 Bartholin's cyst disorder (TM2)
        SM93 Leucorrhoea disorder (TM2)
        SM94 Female infertility disorder (TM2)
        SM95 Vaginitis disorder (TM2)
        SM96 Dysmenorrhoea disorder (TM2)
        SM97 Hypomenorrhoea disorder (TM2)
        SM98 Dysfunctional uterine bleeding disorder (TM2)
        SM99 Uterine polyps disorder (TM2)
        SM9A Uterine prolapse disorder (TM2)
        SM9B Vaginismus disorder (TM2)
        SM9C Metritis disorder (TM2)
        SM9Y Other specified female Reproductive System disorders (TM2)
        SM9Z Female Reproductive System disorders (TM2), unspecified
      Male Reproductive System disorders (TM2)
        SN00 Balanitis disorder (TM2)
        SN01 Hydrocele disorder (TM2)
        SN02 Erectile dysfunction disorder (TM2)
        SN03 Oligospermia disorder (TM2)
        SN04 Mustardsize boils on penis disorder (TM2)
        SN05 Orchitis disorder (TM2)
        SN06 Penile growth disorder (TM2)
        SN07 Priapism disorder (TM2)
        SN08 Prostatic enlargement disorder (TM2)
        SN09 Spermatorrhoea disorder (TM2)
        SN0A Phimosis disorder (TM2)
        SN0Y Other specified male Reproductive System disorders (TM2)
        SN0Z Male Reproductive System disorders (TM2), unspecified
      Pregnancy and childbirth related disorders (TM2)
        SN10 Decreased breastmilk disorder (TM2)
        SN11 Vitiated breast milk disorder (TM2)
        SN12 Recurrent pregnancy loss disorder (TM2)
        SN1Y Other specified pregnancy and childbirth related disorders (TM2)
        SN1Z Pregnancy and childbirth related disorders (TM2), unspecified
      SN30 Gonorrhoea disorder (TM2)
      SN31 Syphillis disorder (TM2)
      SN3Y Other specified urinary and reproductive system disorders (TM2)
      SN3Z Urinary and reproductive system disorders (TM2), unspecified
    Skin, nail and hair disorders (TM2)
      Skin disorders (TM2)
        SN40 Dermatitis disorder (TM2)
        SN41 Discoloration of body disorder (TM2)
        SN42 Dryness of skin disorder (TM2)
        SN43 Eczema disorder (TM2)
        SN44 Foul body smelling disorder (TM2)
        SN45 Excess of sweat disorder (TM2)
        SN46 Scabies disorder (TM2)
        SN47 Dracunculosis disorder (TM2)
        SN48 Intertrigo disorder (TM2)
        SN49 Integumentary disorder (TM2)
        SN4A Psoriasis disorder (TM2)
        SN4B Ichthyosis disorder (TM2)
        SN4C Scaling of scalp and forehead skin disorder (TM2)
        SN4D Vitiligo disorder (TM2)
        SN4E Lentigo disorder (TM2)
        SN4F Birth mark blackish red disorder (TM2)
        SN4G Melasma disorder (TM2)
        SN4H Mole disorder (TM2)
        SN4J Black red skin lesion disorder (TM2)
        SN4K Urticaria disorder (TM2)
        SN4L Wheal disorder (TM2)
        SN4M Boil disorder (TM2)
        SN4N Prickly heat disorder (TM2)
        SN4P Pemphigus vulgaris disorder (TM2)
        SN4Q Scar marks disorder (TM2)
        SN4R Roughness of skin disorder (TM2)
        SN4S Verruca disorder (TM2)
        SN4T Herpes disorder (TM2)
        SN4U Ring worm infection disorder (TM2)
        SN4V Acne disorder (TM2)
        SN4W Ulcer disorder (TM2)
        SN5Y Other specified skin disorders (TM2)
        SN5Z Skin disorders (TM2), unspecified
      Nail disorders (TM2)
        SN60 Brittle nails disorder (TM2)
        SN6Y Other specified nail disorders (TM2)
        SN6Z Nail disorders (TM2), unspecified
      Hair disorders (TM2)
        SN70 Furunculosis of scalp disorder (TM2)
        SN71 Baldness disorder (TM2)
        SN72 Folliculitis disorder (TM2)
        SN73 Premature greying of hair disorder (TM2)
        SN7Y Other specified hair disorders (TM2)
        SN7Z Hair disorders (TM2), unspecified
      SN90 Patchy alopecia disorder (TM2)
      SN91 Dandruff disorder (TM2)
      SN92 Carbuncle disorder (TM2)
      SN9Y Other specified skin, nail and hair disorders (TM2)
      SN9Z Skin, nail and hair disorders (TM2), unspecified
    Bone, joint and muscle disorders (TM2)
      Bone disorders (TM2)
        SP00 Osteoporosis disorder (TM2)
        SP0Y Other specified bone disorders (TM2)
        SP0Z Bone disorders (TM2), unspecified
      Joint disorders (TM2)
        SP10 Polyarthritis disorder (TM2)
        SP11 Rheumatism disorder (TM2)
        SP12 Osteoarthritis disorder (TM2)
        SP13 Hip joint pain disorder (TM2)
        SP14 Gout disorder (TM2)
        SP15 Frozen shoulder disorder (TM2)
        SP1Y Other specified joint disorders (TM2)
        SP1Z Joint disorders (TM2), unspecified
      Muscle disorders (TM2)
        SP20 Muscle pain, twisting disorder (TM2)
        SP21 Atony disorder (TM2)
        SP2Y Other specified muscle disorders (TM2)
        SP2Z Muscle disorders (TM2), unspecified
      SP40 Achillodynia disorder (TM2)
      SP41 Sciatica disorder (TM2)
      SP42 Lumbar spondylosis disorder (TM2)
      SP43 Lumbo-sacroiliac disorder (TM2)
      SP44 Torticollis disorder (TM2)
      SP45 Cervical spondylosis disorder (TM2)
      SP4Y Other specified bone, joint and muscle disorders (TM2)
      SP4Z Bone, joint and muscle disorders (TM2), unspecified
    Disorders affecting the whole body (TM2)
      Febricity disorders (TM2)
        SP50 Enteric fever disorder (TM2)
        SP51 Fever disorder (TM2)
        SP52 Fever disorder with excessive salivation (TM2)
        SP53 High fever disorder with yellow discouloration (TM2)
        SP54 Fever with body pain disorder (TM2)
        SP55 Fever with chills disorder (TM2)
        SP56 High grade fever disorder (TM2)
        SP57 Intermittent fever disorder (TM2)
        SP58 Continuous fever disorder (TM2)
        SP59 Fever disorder due to external factor (TM2)
        SP5A Inflammation with morbid matter disorder (TM2)
        SP5B Consumptive disorder (TM2)
        SP5Y Other specified febricity disorders (TM2)
        SP5Z Febricity disorders (TM2), unspecified
      Metabolic disorders (TM2)
        SP60 Diabetes mellitus disorder (TM2)
        SP61 Emaciation disorder (TM2)
        SP62 High fat disorder (TM2)
        SP63 Polydipsia disorder (TM2)
        SP64 Obesity disorder (TM2)
        SP6Y Other specified metabolic disorders (TM2)
        SP6Z Metabolic disorders (TM2), unspecified
      Tumours disorders (TM2)
        SP70 Lipoma disorder (TM2)
        SP71 Benign tumour disorder (TM2)
        SP72 Deep rooted spreading tumour disorder (TM2)
        SP7Y Other specified tumours disorders (TM2)
        SP7Z Tumours disorders (TM2), unspecified
      SP90 Abscess disorder (TM2)
      SP91 Generalised oedema disorder (TM2)
      SP92 Oedema disorder (TM2)
      SP93 Impaired immunity disorder (TM2)
      SP94 Inflammation disorder (TM2)
      SP95 Excessive yawning disorder (TM2)
      SP96 Laziness disorder (TM2)
      SP97 Severe fatigue disorder (TM2)
      SP98 Syncope disorder (TM2)
      SP99 Pruritus disorder (TM2)
      SP9A General debility disorder (TM2)
      SP9Y Other specified disorders affecting the whole body (TM2)
      SP9Z Disorders affecting the whole body (TM2), unspecified
    Mental, emotional and behavioural disorders (TM2)
      Mental disorders (TM2)
        SQ00 Delirium disorder (TM2)
        SQ01 Hallucination disorder (TM2)
        SQ02 Hysteria disorder (TM2)
        SQ03 Insanity disorder (TM2)
        SQ04 Depressive disorder (TM2)
        SQ05 Lack of concentration, confusion disorder (TM2)
        SQ0Y Other specified mental disorders (TM2)
        SQ0Z Mental disorders (TM2), unspecified
      Emotional disorders (TM2)
        SQ10 Anxiety ephemeral fever disorder (TM2)
        SQ1Y Other specified emotional disorders (TM2)
        SQ1Z Emotional disorders (TM2), unspecified
      Behavioural disorders (TM2)
        SQ20 Alcoholism disorder (TM2)
        SQ21 Egomania disorder (TM2)
        SQ22 Non alcoholic intoxication disorder (TM2)
        SQ23 Panic attack disorder (TM2)
        SQ24 Insomnia disorder (TM2)
        SQ2Y Other specified behavioural disorders (TM2)
        SQ2Z Behavioural disorders (TM2), unspecified
      SQ40 Hypersomnia disorder (TM2)
      SQ41 Lycanthropy disorder (TM2)
      SQ4Y Other specified mental, emotional and behavioural disorders (TM2)
      SQ4Z Mental, emotional and behavioural disorders (TM2), unspecified
    External factors disorders (TM2)
      Infestation disorders (TM2)
        SQ50 Worm infestation disorder (TM2)
        SQ5Y Other specified infestation disorders (TM2)
        SQ5Z Infestation disorders (TM2), unspecified
      Poisoning disorders (TM2)
        SQ60 Pseudo poisoning disorder (TM2)
        SQ61 Artificial poison disorder (TM2)
        SQ6Y Other specified poisoning disorders (TM2)
        SQ6Z Poisoning disorders (TM2), unspecified
      SQ80 Inadequate diet disorders (TM2)
      SQ8Y Other specified external factors disorders (TM2)
      SQ8Z External factors disorders (TM2), unspecified
    Childhood disorders (TM2)
      SR00 Marasmus disorder (TM2)
      SR01 Bed wetting disorder (TM2)
      SR02 Infantile dysentry disorder (TM2)
      SR03 Infantile epilepsy disorder (TM2)
      SR04 Ophthalmia neonatarum disorder (TM2)
      SR05 Childhood malnutrition disorder (TM2)
      SR06 Oral thrush in babies disorder (TM2)
      SR0Y Other specified childhood disorders (TM2)
      SR0Z Childhood disorders (TM2), unspecified
  Traditional medicine patterns (TM2)
    Functional elements and humoral derangement patterns (TM2)
      SR10 Vitiation of vāta pattern (TM2)
      SR11 Accumulation of Vata pattern (TM2)
      SR12 Aggravation of vata pattern (TM2)
      SR13 Spreading of vata pattern (TM2)
      SR14 Depletion of vata pattern (TM2)
      SR15 Vitiation of pitta pattern (TM2)
      SR16 Accumulation of pitta pattern (TM2)
      SR17 Aggravation of pitta pattern (TM2)
      SR18 Spreading of pitta pattern (TM2)
      SR19 Depletion of pitta pattern (TM2)
      SR1A Vitiation of kapha pattern (TM2)
      SR1B Accumulation of kapha pattern (TM2)
      SR1C Aggravation of kapha pattern (TM2)
      SR1D Spreading of kapha pattern (TM2)
      SR1E Depletion of kapha pattern (TM2)
      SR1F Increase of Vaḷi pattern (TM2)
      SR1G Increase of Aẕal pattern (TM2)
      SR1H Increase of Aiyam pattern (TM2)
      SR1J Decrease of Vaḷi pattern (TM2)
      SR1K Decrease of Aẕal pattern (TM2)
      SR1L Decrease of Aiyam pattern (TM2)
      SR1M Predominance of Dam pattern (TM2)
      SR1N Predominance of Ṣafrā’ pattern (TM2)
      SR1P Predominance of Balgham pattern (TM2)
      SR1Q Predominance of Sawdā’ pattern (TM2)
      SR1R Blood thickening pattern (TM2)
      SR1S Blood thinning pattern (TM2)
      SR1T Blood deficiency pattern (TM2)
      SR1U Blood hyperviscosity pattern (TM2)
      SR1V Spoilage of humors pattern (TM2)
      SR1W Burning of humors pattern (TM2)
      SR1X Thickening of humors pattern (TM2)
      SR20 Pattern of occlusion (TM2)
      SR2Y Other specified functional elements and humoral derangement patterns (TM2)
      SR2Z Functional elements and humoral derangement patterns (TM2), unspecified
    Physical constituent derangement patterns (TM2)
      SR40 Vitiation of 'primary structural components of the body' pattern (TM2)
      SR41 Aggravation of primary circulating nutrient fluid pattern (TM2)
      SR42 Depletion of primary circulating nutrient fluid pattern (TM2)
      SR43 Morbid increase of blood pattern (TM2)
      SR44 Depletion of blood pattern (TM2)
      SR45 Excessive increase of muscular tissues pattern (TM2)
      SR46 Depletion of muscular tissues pattern (TM2)
      SR47 Increase of adipose tissues pattern (TM2)
      SR48 Depletion of adipose tissues pattern (TM2)
      SR49 Increase of bone tissues pattern (TM2)
      SR4A Depletion of bone tissues pattern (TM2)
      SR4B Increase of bone marrow pattern (TM2)
      SR4C Depletion of bone marrow pattern (TM2)
      SR4D Increase of reproductive tissues and semen pattern (TM2)
      SR4E Depletion of reproductive tissues and semen pattern (TM2)
      SR4F Diminution of Ojas pattern (TM2)
      SR4G Derangement of Ojas pattern (TM2)
      SR4H Dislodgement of Ojas pattern (TM2)
      SR4J Increased menstrual flow pattern (TM2)
      SR4K Diminution of menstrual flow pattern (TM2)
      SR4L Increased secretion of breast milk pattern (TM2)
      SR4M Decreased secretion of breast milk pattern (TM2)
      Derangement of channels pattern (TM2)
        SR50 Derangement of channels carrying essense of digested food pattern (TM2)
        SR51 Derangement of channels enriching blood pattern (TM2)
        SR52 Derangement of channels enriching muscle tissue pattern (TM2)
        SR53 Derangement of channels carrying fat pattern (TM2)
        SR54 Derangement of channels enriching bone pattern (TM2)
        SR55 Derangement of channels enriching bone marrow pattern (TM2)
        SR56 Derangement of channels enriching seminal fluid pattern (TM2)
        SR57 Derangement of channels enriching vital life force pattern (TM2)
        SR58 Derangement of channels for fluid circulation pattern (TM2)
        SR59 Derangement of digestive tract pattern (TM2)
        SR5A Derangement of channels of faeces pattern (TM2)
        SR5B Derangement of urinary tract pattern (TM2)
        SR5C Derangement of channels producing sweat pattern (TM2)
        SR5D Derangement of channels enriching breast milk pattern (TM2)
        SR5E Derangement of mind related channels pattern (TM2)
        SR5Y Other specified derangement of channels pattern (TM2)
        SR5Z Derangement of channels pattern (TM2), unspecified
      SR60 Increase of female reproductive tissue pattern (TM2)
      SR61 Decrease of female reproductive tissue pattern (TM2)
      SR62 Pattern resulting in abnormal number of organs and appendages (TM2)
      SR63 Pattern of abnormal positioning of organs and appendages (TM2)
      SR64 Pattern of abnormal relative position of organs (TM2)
      SR65 Loss of continuity pattern (TM2)
      SR66 Rīḥ pattern (TM2)
      SR67 Bukhārāt pattern (TM2)
      SR68 Compound pattern (TM2)
      SR69 Pattern of quantity (TM2)
      SR6Y Other specified physical constituent derangement patterns (TM2)
      SR6Z Physical constituent derangement patterns (TM2), unspecified
    Excretory products derangement patterns (TM2)
      SR80 Morbid increase of feces pattern (TM2)
      SR81 Depletion of faeces pattern (TM2)
      SR82 Excessive urine pattern (TM2)
      SR83 Reduced urine pattern (TM2)
      SR84 Hyperhidrosis pattern (TM2)
      SR85 Anhidrosis pattern (TM2)
      SR86 Faeces with undigested food residues pattern (TM2)
      SR87 Urine of over heat pattern (TM2)
      SR88 Urine colour of excessive cold pattern (TM2)
      SR89 Urine colour of excessive depravement of Vaḷi, Aẕal and Aiyam pattern (TM2)
      SR8A Urine like colour of raw-meat washings pattern (TM2)
      SR8B Delayed passing of stool pattern (TM2)
      SR8C Dry stool pattern (TM2)
      SR8D Larger quantity of stool pattern (TM2)
      SR8E Sharp smelling sweat pattern (TM2)
      SR8F Sour smelling sweat pattern (TM2)
      SR8G Sweat of thick consistency pattern (TM2)
      SR8H Sweat of thin consistency pattern (TM2)
      SR8J Lack of sweat pattern (TM2)
      SR8K Excess of sputum pattern (TM2)
      SR8L Lack of sputum pattern (TM2)
      SR8M Moderate quantity of sputum during convalescence pattern (TM2)
      SR8N Excess of sweat pattern due to decreased vitality (TM2)
      SR8Y Other specified excretory products derangement patterns (TM2)
      SR8Z Excretory products derangement patterns (TM2), unspecified
    Power derangement and chronic accumulation patterns (TM2)
      Digestive fire based patterns (TM2)
        SS10 Derangement of digestive power pattern (TM2)
        SS11 Irregular digestive power pattern (TM2)
        SS12 Elevated digestive power pattern (TM2)
        SS13 Subdued digestive power pattern (TM2)
        SS14 Highly elevated digestive power pattern (TM2)
        SS15 State of incomplete digestion, transformation or metabolism pattern (TM2)
        SS16 Natural digestive fire pattern (TM2)
        SS17 Strong digestive fire pattern (TM2)
        SS18 Toxic digestive fire pattern (TM2)
        SS19 Weak digestive fire pattern (TM2)
        SS1Y Other specified digestive fire based patterns (TM2)
        SS1Z Digestive fire based patterns (TM2), unspecified
      Chronic accumulation patterns (TM2)
        SS20 Suppression of breath pattern (TM2)
        SS21 Suppression of yawning pattern (TM2)
        SS22 Suppression of hunger and thirst together pattern (TM2)
        SS23 Suppression of semen pattern (TM2)
        SS24 Suppression of cough pattern (TM2)
        SS25 Suppression of micturition pattern (TM2)
        SS26 Suppression of sleep pattern (TM2)
        SS27 Suppression of sneeze pattern (TM2)
        SS28 Suppression of tears pattern (TM2)
        SS29 Suppression of vomiting pattern (TM2)
        SS2A Suppression of stool pattern (TM2)
        SS2B Supression of exertional hyperpnea pattern (TM2)
        SS2C Suppression of hunger pattern (TM2)
        SS2D Suppression of thirst pattern (TM2)
        SS2E Suppression of flatus pattern (TM2)
        SS2F Pattern of humour accumulated with air (TM2)
        SS2G Pattern of humour accumulated with excess cold (TM2)
        SS2H Pattern of humour accumulated with excess heat (TM2)
        SS2Y Other specified chronic accumulation patterns (TM2)
        SS2Z Chronic accumulation patterns (TM2), unspecified
      Power derangement patterns (TM2)
        SS30 Physical faculties derangement pattern (TM2)
        SS31 Nutritive faculty derangement pattern (TM2)
        SS32 Collecting faculty derangement pattern (TM2)
        SS33 Adhesive faculty derangement pattern (TM2)
        SS34 Assimilation faculty derangement pattern (TM2)
        SS35 Absorptive faculty derangement pattern (TM2)
        SS36 Retentive faculty derangement pattern (TM2)
        SS37 Digestive faculty derangement pattern (TM2)
        SS38 Expulsive faculty derangement pattern (TM2)
        SS39 Growth faculty derangement pattern (TM2)
        SS3A Reproductive faculties derangement pattern (TM2)
        SS3B Vital faculty derangement pattern (TM2)
        SS3C Psychic faculties derangement pattern (TM2)
        SS3D Debility of organs pattern (TM2)
        SS3E Innate heat weakness pattern (TM2)
        SS3F Disruption of innate heat pattern (TM2)
        SS3G Weakness of psychic spirit pattern (TM2)
        SS3H Weakness of natural spirit pattern (TM2)
        SS3J Weakness of vital spirit pattern (TM2)
        SS3Y Other specified power derangement patterns (TM2)
        SS3Z Power derangement patterns (TM2), unspecified
      SS4Y Other specified power derangement and chronic accumulation patterns (TM2)
      SS4Z Power derangement and chronic accumulation patterns (TM2), unspecified
    Body constitution and temperament patterns (TM2)
      Constitution patterns (TM2)
        SS50 Vata constitution pattern (TM2)
        SS51 Pitta constitution pattern (TM2)
        SS52 Kapha constitution pattern (TM2)
        SS53 Vata-Pitta constitution pattern (TM2)
        SS54 Pitta-Kapha constitution pattern (TM2)
        SS55 Kapha-Vata constitution pattern (TM2)
        SS56 Body constitution with a predominance of all three dosha pattern (TM2)
        SS57 Vaḷi body constitution pattern (TM2)
        SS58 Aẕal body constitution pattern (TM2)
        SS59 Aiyam body constitution pattern (TM2)
        SS5A Vaḷi-predominant Aẕal body constitution pattern (TM2)
        SS5B Vaḷi-predominant Aiyam body constitution pattern (TM2)
        SS5C Aẕal-predominant Vaḷi body constitution pattern (TM2)
        SS5D Aẕal-predominant Aiyam body constitution pattern (TM2)
        SS5E Aiya-predominant Aẕal body constitution pattern (TM2)
        SS5F Aiya-predominant Vaḷi body constitution pattern (TM2)
        SS5Y Other specified constitution patterns (TM2)
        SS5Z Constitution patterns (TM2), unspecified
      Personality patterns (TM2)
        SS60 Personality with a calm, composed mindset (TM2)
        SS61 Personality with an agitated, reactive mindset (TM2)
        SS62 Personality with a confused, negative mindset (TM2)
        SS6Y Other specified personality patterns (TM2)
        SS6Z Personality patterns (TM2), unspecified
      Temperament based patterns (TM2)
        SS70 Human temperament pattern (TM2)
        SS71 Temperament according to age pattern (TM2)
        SS72 Dam predominant temperament pattern (TM2)
        SS73 Ṣafrā’ predominant temperament pattern (TM2)
        SS74 Balgham predominant temperament pattern (TM2)
        SS75 Sawdā’ predominant temperament pattern (TM2)
        SS7Y Other specified temperament based patterns (TM2)
        SS7Z Temperament based patterns (TM2), unspecified
      Age dependent patterns (TM2)
        SS80 Kapha predominant age pattern (TM2)
        SS81 Pitta predominant age pattern (TM2)
        SS82 Vata predominant age pattern (TM2)
        SS83 Childhood age pattern (TM2)
        SS84 Adult age pattern (TM2)
        SS85 Old age pattern (TM2)
        SS86 Hot and moist predominant temperament age pattern (TM2)
        SS87 Hot predominant temperament with lesser degree of moistness age pattern (TM2)
        SS88 Cold and dry predominant temperament age pattern (TM2)
        SS89 Cold predominant temperament with greater degree of dryness age pattern (TM2)
        SS8Y Other specified age dependent patterns (TM2)
        SS8Z Age dependent patterns (TM2), unspecified
      ST00 Abnormal temperament pattern (TM2)
      ST01 Simple morbid temperament pattern (TM2)
      ST02 Simple abnormal temperament without substance pattern (TM2)
      ST03 Abnormal hot temperament pattern (TM2)
      ST04 Abnormal cold temperament pattern (TM2)
      ST05 Abnormal moist temperament pattern (TM2)
      ST06 Abnormal dry temperament pattern (TM2)
      ST07 Abnormal temperament associated with substance pattern (TM2)
      ST08 Abnormal hot temperament with substance pattern (TM2)
      ST09 Abnormal cold temperament with substance pattern (TM2)
      ST0A Abnormal moist temperament with substance pattern (TM2)
      ST0B Abnormal dry temperament with substance pattern (TM2)
      ST0C Compound morbid temperament pattern (TM2)
      ST0D Simple compound abnormal temperament pattern (TM2)
      ST0E Simple hot and moist abnormal temperament pattern (TM2)
      ST0F Simple hot and dry abnormal temperament pattern (TM2)
      ST0G Simple cold and moist abnormal temperament pattern (TM2)
      ST0H Simple cold and dry abnormal temperament pattern (TM2)
      ST0J Compound abnormal temperament associated with substance pattern (TM2)
      ST0K Abnormal hot and moist temperament associated with substance pattern (TM2)
      ST0L Abnormal hot and dry temperament associated with substance pattern (TM2)
      ST0M Abnormal cold and moist temperament associated with substance pattern (TM2)
      ST0N Abnormal cold and dry temperament associated with substance pattern (TM2)
      ST0P Stable abnormal temperament pattern (TM2)
      ST0Q Unstable abnormal temperament pattern (TM2)
      ST0R Thickening of moisture pattern (TM2)
      ST0S Presence of foreign moisture pattern (TM2)
      ST0T Thinning of moistures pattern (TM2)
      ST0U Infection of moistures pattern (TM2)
      ST0V Change of temperament of psychic Rūḥ pattern (TM2)
      ST0W Predominance of hotness pattern (TM2)
      ST0X Predominance of coldness pattern (TM2)
      ST10 Predominance of moistness pattern (TM2)
      ST11 Predominance of dryness pattern (TM2)
      ST1Y Other specified body constitution and temperament patterns (TM2)
      ST1Z Body constitution and temperament patterns (TM2), unspecified
    Varmam and Marmam patterns (TM2)
      ST20 Injury pattern in the varmam or marmam (TM2)
      ST2Y Other specified varmam and Marmam patterns (TM2)
      ST2Z Varmam and Marmam patterns (TM2), unspecified

27 Supplementary section for functioning assessment:
WHODAS 2.0 36-item version
  Cognition [WHODAS]
    VD00 Attention functions [WHODAS]
    VD01 Memory functions [WHODAS]
    VD02 Solving problems [WHODAS]
    VD03 Basic learning [WHODAS]
    VD04 Communicating with receiving spoken messages [WHODAS]
    VD05 Conversation [WHODAS]
  Mobility [WHODAS]
    VD10 Maintaining a standing position [WHODAS]
    VD11 Changing body position standing [WHODAS]
    VD12 Moving around within the home [WHODAS]
    VD13 Moving around outside the home and other buildings [WHODAS]
    VD14 Walking [WHODAS]
  Self-care [WHODAS]
    VD20 Washing oneself [WHODAS]
    VD21 Dressing [WHODAS]
    VD22 Eating [WHODAS]
    VD23 Carrying out daily routine [WHODAS]
  Getting along [WHODAS]
    VD30 Relating with strangers [WHODAS]
    VD31 Informal relationship with friends maintaining [WHODAS]
    VD32 Family relationships [WHODAS]
    VD33 Informal relationship with friends making new friends [WHODAS]
    VD34 Intimate relationships [WHODAS]
  Life activities [WHODAS]
    VD40 Taking care of household responsibilities [WHODAS]
    VD41 Doing most important household tasks [WHODAS]
    VD42 Doing housework [WHODAS]
      VD42.0 Getting all needed housework done [WHODAS]
      VD42.1 Getting household work done quickly [WHODAS]
      VD42.Y Other specified doing housework [WHODAS]
      VD42.Z Doing housework [WHODAS], unspecified
    VD43 Remunerative employment [WHODAS]
      VD43.0 Difficulties in daily work or school [WHODAS]
      VD43.1 Doing most important work or school task [WHODAS]
      VD43.2 Getting all needed work or school work done [WHODAS]
      VD43.3 Getting remunerative work or school work done quickly [WHODAS]
      VD43.Y Other specified remunerative employment [WHODAS]
      VD43.Z Remunerative employment [WHODAS], unspecified
  Participation and impact of health problems [WHODAS]
    VD50 Recreation and leisure [WHODAS]
    VD51 Problems by barriers [WHODAS]
    VD52 Human rights [WHODAS]
    VD53 Time spent on health condition [WHODAS]
    VD54 Emotional effect of health condition [WHODAS]
    VD55 Health drain on financial resources [WHODAS]
    VD56 Health problems causing family problems [WHODAS]
    VD57 Problems in relaxation or pleasure [WHODAS]
Brief Model Disability Survey
  VE00 Seeing and related functions [BMDS]
  VE01 Hearing and vestibular functions [BMDS]
  Mental functions [BMDS]
    VE10 Energy and drive functions [BMDS]
    VE11 Sleep functions [BMDS]
    VE12 Emotional functions [BMDS]
    VE13 Attention functions [BMDS]
    VE14 Memory functions [BMDS]
  Sensory functions and pain [BMDS]
    VE20 Sensation of pain [BMDS]
Generic functioning domains
  Mental functions
    VV00 Energy and drive functions
    VV01 Sleep functions
    VV02 Attention functions
    VV03 Memory functions
    VV04 Emotional functions
    VV0Y Other specified mental functions
    VV0Z Mental functions, unspecified
  Sensory functions and pain
    VV10 Seeing and related functions
    VV11 Hearing and vestibular functions
    VV12 Sensation of pain
    VV1Y Other specified sensory functions and pain
    VV1Z Sensory functions and pain, unspecified
  Voice and speech functions
    VV20 Voice functions
    VV2Y Other specified voice and speech functions
    VV2Z Voice and speech functions, unspecified
  Functions of the cardiovascular, haematological, immunological and respiratory systems
    VV30 Exercise tolerance functions
    VV3Y Other specified functions of the cardiovascular, haematological, immunological and respiratory systems
    VV3Z Functions of the cardiovascular, haematological, immunological and respiratory systems, unspecified
  Functions of the digestive, metabolic and endocrine systems
    VV40 Functions related to the digestive system
    VV4Y Other specified functions of the digestive, metabolic and endocrine systems
    VV4Z Functions of the digestive, metabolic and endocrine systems, unspecified
  Genitourinary and reproductive functions
    VV50 Urination functions
    VV51 Sexual functions
    VV5Y Other specified genitourinary and reproductive functions
    VV5Z Genitourinary and reproductive functions, unspecified
  Neuromusculoskeletal and movement-related functions
    VV60 Mobility of joint functions
    VV61 Muscle power functions
    VV6Y Other specified neuromusculoskeletal and movement-related functions
    VV6Z Neuromusculoskeletal and movement-related functions, unspecified
  Functions of the skin and related structures
    VV70 Functions of the skin
    VV7Y Other specified functions of the skin and related structures
    VV7Z Functions of the skin and related structures, unspecified
  Learning and applying knowledge
    VV80 Basic learning
    VV81 Solving problems
    VV8Y Other specified learning and applying knowledge
    VV8Z Learning and applying knowledge, unspecified
  General tasks and demands
    VV90 Carrying out daily routine
    VV91 Handling stress and other psychological demands
    VV9Y Other specified general tasks and demands
    VV9Z General tasks and demands, unspecified
  Communication
    VW00 Communicating with receiving spoken messages
    VW01 Conversation
    VW0Y Other specified communication
    VW0Z Communication, unspecified
  Mobility
    VW10 Maintaining a standing position
    VW11 Transferring oneself
    VW12 Carrying, moving and handling objects
    VW13 Walking
    VW14 Moving around within the home
    VW15 Moving around using equipment
    VW16 Using transportation
    VW1Y Other specified mobility
    VW1Z Mobility, unspecified
  Self-care
    VW20 Washing oneself
    VW21 Caring for body parts
    VW22 Toileting
    VW23 Dressing
    VW24 Eating
    VW25 Looking after one's health
    VW2Y Other specified self-care
    VW2Z Self-care, unspecified
  Domestic life
    VW30 Preparing meals
    VW31 Doing housework
    VW32 Assisting others
    VW3Y Other specified domestic life
    VW3Z Domestic life, unspecified
  Interpersonal interactions and relationships
    VW40 Basic interpersonal interactions
    VW41 Relating with strangers
    VW42 Intimate relationships
    VW4Y Other specified interpersonal interactions and relationships
    VW4Z Interpersonal interactions and relationships, unspecified
  Major life areas
    VW50 Remunerative employment
    VW5Y Other specified major life areas
    VW5Z Major life areas, unspecified
  Community, social and civic life
    VW60 Recreation and leisure
    VW61 Human rights
    VW6Y Other specified community, social and civic life
    VW6Z Community, social and civic life, unspecified
  VW8Y Other specified generic functioning domains
  VW8Z Generic functioning domains, unspecified
              CD-11 by World Health Organization, Release 2026-01
